Candidate Homo sapiens genes, from OCR of the figure and alias matching: TRBV20OR9-2, TRA, TRB, TRD, TRG, HLA-C, IL4, IL10, TGFB1, TGFB2, TGFB3

Caption: Mechanism of action of GA in treatment of multiple sclerosis. GA modulates the immune response and alters T-cell differentiation by competing with MBP in the major histocompatibility complex responsible for antigen presentation. Numbers represent the action site of genes with probable potential involvement in the pharmacokinetics and pharmacodynamics of GA therapy, patho-etiology of MS, apoptosis and neuroprotection, and CNS repair. 1. APCs: CD86, CCR5, CLEC16A; 2. MHC: HLA-DRB1, CTSS; 3. TCR: TRBC1; 4. T-cell regulation: EOMES, PVT1, CCR5, PTPRT, UVRAG; 5. Pro-inflammatory pathway: ALOX5AP, IL12RB2, IL22RA2, IL1RL1; 6. MPB: MPB, CTSS; 7. T-cell migration: CCR5; 8. CNS: MAGI2, RFLP3, SLAC1A4; * Other: Apoptosis mediatiors: CD95, ZAK. APC: antigen-presenting cells; BBB: blood–brain barrier; CNS: central nervous system.
Paper: Influence of Genetic Polymorphisms on Clinical Outcomes of Glatiramer Acetate in Multiple Sclerosis Patients. María José Zarzuelo-Romero, et al. J Pers Med. 2021 Oct;11(10):1032. PMC8540092, F1
Pathway figure: Influence of Genetic Polymorphisms on Clinical Outcomes of Glatiramer Acetate in Multiple Sclerosis Patients
